# Uncharacterized tRNA/rRNA methyltransferase YfiF (yfiF, b2581, UniProt P0AGJ5)

Organism: Escherichia coli K-12 MG1655
EC: 2.1.1.-
General function: RNA processing

## Gene Ontology
Function: RNA binding; RNA methyltransferase activity; RNA processing